# MRGPRX2
Type: protein
Organism: Homo sapiens
Identifier: Q96LB1
Protein name: Mas-related G protein-coupled receptor member X2

Curated causal relations that act on it:
CORT (Cortistatin) up-regulates MRGPRX2 by binding.
  Evidence (PMID 16111673; Homo sapiens, neuron): The mrgx2 receptor has been shown to be activated by the peptides cortistatin and proadrenomedullin n-terminal peptides (pamp)

Cortistatin14 (small molecule) up-regulates the activity of MRGPRX2 by chemical activation.
  Evidence (PMID 31160049; Homo sapiens, HEK-293A cell; Ligand-GPCR dataset): Here we systematically quantified ligand-induced interactions between 148 GPCRs and all 11 unique G alpha subunit C-termini. For each receptor, we probed chimeric G alpha subunit activation via a transforming growth factor-alpha (TGF alpha) shedding response in HEK293 cells lacking endogenous Gq/11- and G12/13- signaling.   We defined positive coupling if any member of the subfamily scored LogRAi ≥ -1 and negative coupling if all of the members scored LogRAi < -1 (Figure 3A-B). ROC analysis gives AUC = 0.78 (Figure S4A) when considering high-confidence known coupling data and suggested a threshold of LogRAi ≥ -1.0 for defining true couplings.   The score associated to this interaction has a LogRAi ≥ -1.0.